Pathway: glycogen biosynthesis
Organism: Prochlorococcus marinus (strain MIT 9515)

Class: Glycan biosynthesis

Member: Glycogen synthase, gene glgA (P9515_06741), UniProt A2BVS2, EC 2.4.1.21
  [(1->4)-alpha-D-glucosyl](n) + ADP-alpha-D-glucose = [(1->4)-alpha-D-glucosyl](n+1) + ADP + H(+) [RHEA:18189]
  Function: Synthesizes alpha-1,4-glucan chains using ADP-glucose.
  Evidence for the pathway: by sequence model
Member: 1,4-alpha-glucan branching enzyme GlgB, gene glgB (P9515_06491), UniProt A2BVP7, EC 2.4.1.18
  Transfers a segment of a (1->4)-alpha-D-glucan chain to a primary hydroxy group in a similar glucan chain.
  Function: Catalyzes the formation of the alpha-1,6-glucosidic linkages in glycogen by scission of a 1,4-alpha-linked oligosaccharide from growing alpha-1,4-glucan chains and the subsequent attachment of the oligosaccharide to the alpha-1,6 position.
  Evidence for the pathway: by sequence model
